MNXR194984: chalcone synthase

Reaction: 3 malonyl-CoA (MNXM1106093) + 2-Coumaroyl-CoA (MNXM165885) = 5,7,2''-Trihydroxyflavanone (MNXM1137328) + 3 CO2 (MNXM13) + 4 CoA (MNXM727276)
Not balanced or not checked.
EC numbers: 2.3.1.74 (chalcone synthase)

The same reaction in each source database:
- SABIO-RK 15559: 3 Malonyl-CoA + 2-Coumaroyl-CoA = 4 Coenzyme A + 3 CO2 + 5,7,2''-Trihydroxyflavanone
